# MIYAZAKI_KINASE_GERMINATED-POLLEN_NOT-SEEDING_DIFF

Organism: Arabidopsis thaliana
Source: PlantGSEA

Receptor-like Kinases Expressed in Germinated Pollen but Not in Seedlings of Arabidopsis thaliana (Table S 1 PubmedID:19646876)

In sexual reproduction, proper communication and cooperation between male and female organs and tissues are essential for male and female gametes to unite. In flowering plants, female sporophytic tissues and gametophytes direct a male pollen tube toward an egg apparatus, which consists of an egg cell and two synergid cells [1,2,3,4,5]. The cell-cell communication between the pollen tube and the egg apparatus makes the tip of pollen tube rupture to release the sperm cell [6,7]. To detect male factors involved in this communication, we screened mutants of receptor-like kinases expressed in pollen tubes and characterized ANXUR1 (ANX1) and ANXUR2 (ANX2) genes. Here we report that pollen tubes of anx1/anx2 mutants ruptured before arriving at the egg apparatus, suggesting that ANX1 and ANX2 are male factors controlling pollen tube behavior by directing rupture at proper timing. Furthermore, ANX1 and ANX2 were the most closely related paralogs of a female factor, FERONIA/SIRENE, controlling pollen tube behavior expressed in synergid cells [7,8,9]. Our findings show that the coordinated behaviors of female and male reproductive apparatuses are regulated by these sister genes, whose duplication might play a role in the evolution of the fertilization system in flowering plants.

Genes (42):
- PERK4 (roline-rich extensin-like receptor kinase 4)
- AT4G28670 (cysteine-rich RECEPTOR-like kinase, putative (DUF26))
- AT5G12000 (kinase with adenine nucleotide alpha hydrolases-like domain-containing protein)
- PERK7 (Protein kinase superfamily protein)
- AT4G39110 (Malectin/receptor-like protein kinase family protein)
- PRK2A (Leucine-rich repeat protein kinase family protein)
- SSP (kinase with tetratricopeptide repeat domain-containing protein)
- AT3G02810 (Protein kinase superfamily protein)
- AT1G72760 (Protein kinase superfamily protein)
- PRK3 (Leucine-rich repeat protein kinase family protein)
- AT1G16760 (kinase with adenine nucleotide alpha hydrolases-like domain-containing protein)
- AT2G21480 (Malectin/receptor-like protein kinase family protein)
- AT2G24370 (kinase with adenine nucleotide alpha hydrolases-like domain-containing protein)
- AT4G13190 (Protein kinase superfamily protein)
- AT1G78940 (kinase with adenine nucleotide alpha hydrolases-like domain-containing protein)
- AT5G16500 (Protein kinase superfamily protein)
- PRK4 (Leucine-rich repeat protein kinase family protein)
- AT3G07070 (Protein kinase superfamily protein)
- ANX1 (Malectin/receptor-like protein kinase family protein)
- AT1G61860 (Protein kinase superfamily protein)
- AT1G76370 (Protein kinase superfamily protein)
- AT3G20530 (Protein kinase superfamily protein)
- AT3G24790 (Protein kinase superfamily protein)
- PERK5 (Protein kinase superfamily protein)
- AT2G43230 (Protein kinase superfamily protein)
- SRF5 (STRUBBELIG-receptor family 5)
- AT2G07020 (kinase with adenine nucleotide alpha hydrolases-like domain-containing protein)
- AT4G29450 (Leucine-rich repeat protein kinase family protein)
- AT3G20200 (kinase with adenine nucleotide alpha hydrolases-like domain-containing protein)
- AT2G41970 (Protein kinase superfamily protein)
- RKF2 (receptor-like serine/threonine kinase 2)
- AT5G26150 (protein kinase family protein)
- ANX2 (Malectin/receptor-like protein kinase family protein)
- PRK1 (Leucine-rich repeat protein kinase family protein)
- AT1G74490 (Protein kinase superfamily protein)
- PRK5 (Leucine-rich repeat protein kinase family protein)
- RBK1 (ROP binding protein kinases 1)
- PERK12 (Protein kinase superfamily protein)
- AT5G35380 (kinase with adenine nucleotide alpha hydrolases-like domain-containing protein)
- SRF4 (STRUBBELIG-receptor family 4)
- PRK6 (Leucine-rich repeat protein kinase family protein)
- AT1G17540 (kinase with adenine nucleotide alpha hydrolases-like domain-containing protein)

Authors: Liming Lai and Xijin Ge
Collection: Literature
